photon (451 to 526 nm, blue/green) (cpd30506) in ModelSEED biochemistry

Formed in:
- photon (380 to 750 nm, visible spectrum) [third compartment] <=> 4.26984e-05 photon (281 to 306 nm, UVB) [inside] + 0.0882531 photon (406 to 454 nm, indigo/blue) [outside] + 0.187391 photon (378 to 482 nm, violet/blue) [outside] + 0.114958 photon (417 to 472 nm, indigo/blue) [outside] + 0.195815 photon (451 to 526 nm, blue/green) [inside] + 0.185664 photon (608 to 666 nm, orange/red) [outside] + 0.0836165 photon (659 to 684 nm, red) [outside] + 0.0944049 photon (662 to 691 nm, red) [outside] (rxn34330)
- photon (380 to 750 nm, visible spectrum) [third compartment] <=> 0.00912663 photon (281 to 306 nm, UVB) [inside] + 0.107054 photon (406 to 454 nm, indigo/blue) [outside] + 0.224062 photon (378 to 482 nm, violet/blue) [outside] + 0.133592 photon (417 to 472 nm, indigo/blue) [outside] + 0.209677 photon (451 to 526 nm, blue/green) [inside] + 0.171752 photon (608 to 666 nm, orange/red) [outside] + 0.0728979 photon (659 to 684 nm, red) [outside] + 0.0843155 photon (662 to 691 nm, red) [outside] (rxn34331)
- photon (380 to 750 nm, visible spectrum) [third compartment] <=> 1.65225e-05 photon (281 to 306 nm, UVB) [inside] + 0.00999388 photon (406 to 454 nm, indigo/blue) [outside] + 0.0246023 photon (378 to 482 nm, violet/blue) [outside] + 0.0162762 photon (417 to 472 nm, indigo/blue) [outside] + 0.053691 photon (451 to 526 nm, blue/green) [inside] + 0.229913 photon (608 to 666 nm, orange/red) [outside] + 0.127541 photon (659 to 684 nm, red) [outside] + 0.152917 photon (662 to 691 nm, red) [outside] (rxn34332)
- photon (380 to 750 nm, visible spectrum) [third compartment] <=> 0.0226083 photon (281 to 306 nm, UVB) [inside] + 0.152956 photon (406 to 454 nm, indigo/blue) [outside] + 0.231224 photon (378 to 482 nm, violet/blue) [outside] + 0.152106 photon (417 to 472 nm, indigo/blue) [outside] + 0.110378 photon (451 to 526 nm, blue/green) [inside] + 0.159332 photon (608 to 666 nm, orange/red) [outside] + 0.0351273 photon (659 to 684 nm, red) [outside] + 0.037872 photon (662 to 691 nm, red) [outside] (rxn34333)
- photon (380 to 750 nm, visible spectrum) [third compartment] <=> 9.86916e-05 photon (281 to 306 nm, UVB) [inside] + 0.0979155 photon (406 to 454 nm, indigo/blue) [outside] + 0.15074 photon (378 to 482 nm, violet/blue) [outside] + 0.107797 photon (417 to 472 nm, indigo/blue) [outside] + 0.111377 photon (451 to 526 nm, blue/green) [inside] + 0.194659 photon (608 to 666 nm, orange/red) [outside] + 0.0307226 photon (659 to 684 nm, red) [outside] + 0.0313578 photon (662 to 691 nm, red) [outside] (rxn34334)
- photon (380 to 750 nm, visible spectrum) [third compartment] <=> 0.12093 photon (406 to 454 nm, indigo/blue) [inside] + 0.191655 photon (378 to 482 nm, violet/blue) [inside] + 0.134004 photon (417 to 472 nm, indigo/blue) [inside] + 0.190838 photon (451 to 526 nm, blue/green) [outside] + 0.119049 photon (608 to 666 nm, orange/red) [inside] + 0.0401929 photon (659 to 684 nm, red) [inside] + 0.0452113 photon (662 to 691 nm, red) [inside] (rxn34335)
- photon (380 to 750 nm, visible spectrum) [third compartment] <=> 0.0151965 photon (406 to 454 nm, indigo/blue) [inside] + 0.0328055 photon (378 to 482 nm, violet/blue) [inside] + 0.02772 photon (417 to 472 nm, indigo/blue) [inside] + 0.0581938 photon (451 to 526 nm, blue/green) [outside] + 0.242893 photon (608 to 666 nm, orange/red) [inside] + 0.0514568 photon (659 to 684 nm, red) [inside] + 0.0536969 photon (662 to 691 nm, red) [inside] (rxn34336)
- photon (380 to 750 nm, visible spectrum) [third compartment] <=> 4.11266e-05 photon (281 to 306 nm, UVB) [inside] + 0.0754123 photon (406 to 454 nm, indigo/blue) [outside] + 0.117406 photon (378 to 482 nm, violet/blue) [outside] + 0.0830332 photon (417 to 472 nm, indigo/blue) [outside] + 0.0941283 photon (451 to 526 nm, blue/green) [inside] + 0.20333 photon (608 to 666 nm, orange/red) [outside] + 0.0570026 photon (659 to 684 nm, red) [outside] + 0.0643077 photon (662 to 691 nm, red) [outside] (rxn34337)
- photon (380 to 750 nm, visible spectrum) [third compartment] <=> 0.000222204 photon (281 to 306 nm, UVB) [inside] + 0.00711767 photon (406 to 454 nm, indigo/blue) [outside] + 0.0459156 photon (378 to 482 nm, violet/blue) [outside] + 0.0273521 photon (417 to 472 nm, indigo/blue) [outside] + 0.151853 photon (451 to 526 nm, blue/green) [inside] + 0.256809 photon (608 to 666 nm, orange/red) [outside] + 0.0703213 photon (659 to 684 nm, red) [outside] + 0.0753153 photon (662 to 691 nm, red) [outside] (rxn34338)
Consumed in:
- Rhodopsin + 1.6 photon (451 to 526 nm, blue/green) <=> Bathorhodopsin (rxn35466)